Citalopram (cpd04740) in ModelSEED biochemistry

formula C20H22FN2O, charge 1, mass 325.0; SMILES C[NH+](C)CCCC1(c2ccc(F)cc2)OCc2cc(C#N)ccc21; InChIKey WSEQXVZVJXJVFP-UHFFFAOYSA-O

KEGG C07572

Formed in:
- Citalopram N-oxide => Citalopram (rxn11871, EC 1.14.14.1)
- Citalopram [outside] <=> Citalopram [inside] (rxn34422)
Consumed in:
- Citalopram <=> Demethylcitalopram (rxn11870, EC 1.14.14.1)
- Citalopram => Citalopram aldehyde (rxn11873, EC 1.4.3.4)
- H2O + O2 + Citalopram <=> H2O2 + (CH3)2NH + Citalopram aldehyde (rxn12038, EC 1.4.3.4)
- O2 + Citalopram => Formate + H+ + Demethylcitalopram (rxn34676)
- NADH + O2 + Citalopram => H2O + NAD + Citalopram N-oxide (rxn34677)